Relations of Homo sapiens ADGRG3 in Comparative Toxicogenomics Database, through Pathway Commons
This database curates links between chemicals and genes. Its gene-to-gene pairs are inferred by rule, often only because both genes are linked to the same chemical, so the cited papers may not show a direct effect.

ADGRG3 is affected by 4,4'-sulfonyldiphenol [PMID 33476716]; CGP 52608 [PMID 28238834]; Licochalcone B [PMID 33647349]; N(alpha)-methyl-L-tryptophan [PMID 31054353]; all-trans-retinoic acid [PMID 33167477]; benzo[a]pyrene [PMID 27901495]; cyclosporin A [PMID 25562108]; dicrotophos [PMID 28302478]; ethylparaben [PMID 37690743]; leflunomide [PMID 28988120]; paracetamol [PMID 22230336]; perfluorononanoic acid [PMID 25812627]; perfluorooctane-1-sulfonic acid [PMID 25812627]; perfluorooctanoic acid [PMID 25812627]; sulforaphane [PMID 26833863]; tris(2-butoxyethyl) phosphate [PMID 29024780]; urethane [PMID 28818685].
ADGRG3 is in a complex with RORA.